Pathway figure: Methionine biosynthesis and metabolism: Diagram of metabolic pathway showing aspartate family pathway, metabolism of methionine and cysteine biosynthesis
Paper: Genetic and molecular understanding for the development of methionine-rich maize: a holistic approach. Veena Devi, et al. Front Plant Sci. 2023;14(1):1249230. PMC10546030, F2
Candidate Homo sapiens genes, from OCR of the figure and alias matching: DHPS, TDH, HLA-DRB1

Caption: Methionine biosynthesis and metabolism: Diagram of metabolic pathway showing aspartate family pathway, metabolism of methionine and cysteine biosynthesis. Dashed arrows represent feedback inhibition of key enzymes. The bold dashed and dotted arrow represents the stimulation of threonine synthase activity through SAM. (Amir, 2008). DHPS, dihydrodipicolinate synthase; AK, aspartate kinase; HK, homoserine kinase; TS, threonine synthase; HSD, homoserine dehydrogenase; SAT, serine acetyl transferase; TDH, threonine dehydratase; OAS (thio) lyase, O-acetyl serine (thio) lyase; CBL, cystathionine-β-lyase; CGS, cystathionine-γ-synthase; SAM, S-adenosyl methionine; MS, methionine synthase; AdoHcys, adenosylhomocysteine; SAMS, S-adenosyl methionine synthase; SMM, S-methylmethionine; MTHF, methyltetrahydrofolate.
